beta-elemonic acid
Homo sapiens, Comparative Toxicogenomics Database, MeSH C000709525

Beta-elemonic acid results in decreased phosphorylation of protein:
- JAK2, NFKBIA, STAT3 (PMID 33878321)

Beta-elemonic acid results in decreased expression of protein:
- BCL2, MCL1 (PMID 33878321)

Beta-elemonic acid results in increased cleavage of protein:
- CASP3, PARP1 (PMID 33878321)

Beta-elemonic acid results in increased expression of protein:
- BAX (PMID 33878321)

Beta-elemonic acid results in increased activity of protein:
- CASP3 (PMID 33878321)

Beta-elemonic acid results in decreased expression of mRNA:
- MCL1 (PMID 33878321)

Beta-elemonic acid affects the localization of protein:
- RELA (PMID 33878321)

Interactions in context:
- beta-elemonic acid results in increased expression of and results in increased phosphorylation of RELA protein (PMID 33878321)

Effects on cell and tissue processes:
- beta-elemonic acid results in increased apoptotic process, in Prostate, Cell Line, Tumor (PMID 33878321)
- beta-elemonic acid results in decreased cell growth, in Prostate, Cell Line, Tumor (PMID 33878321)
- benzyloxycarbonylvalyl-alanyl-aspartyl fluoromethyl ketone inhibits the reaction [beta-elemonic acid results in decreased cellular metabolic process], in Prostate, Cell Line, Tumor (PMID 33878321)
- beta-elemonic acid results in decreased cellular metabolic process, in Prostate, Cell Line, Tumor (PMID 33878321)
- JAK2 protein affects the reaction [beta-elemonic acid results in decreased cellular metabolic process], in Prostate, Cell Line, Tumor (PMID 33878321)
- RELA protein affects the reaction [beta-elemonic acid results in decreased cellular metabolic process], in Prostate, Cell Line, Tumor (PMID 33878321)
- STAT3 protein affects the reaction [beta-elemonic acid results in decreased cellular metabolic process], in Prostate, Cell Line, Tumor (PMID 33878321)
- beta-elemonic acid affects protein import into nucleus, in Prostate, Cell Line, Tumor (PMID 33878321)
- [beta-elemonic acid affects protein import into nucleus] which results in decreased import of RELA protein, in Prostate, Cell Line, Tumor (PMID 33878321)
- beta-elemonic acid affects regulation of mitochondrial membrane potential, in Prostate, Cell Line, Tumor, Mitochondria (PMID 33878321)
- beta-elemonic acid results in decreased wound healing, spreading of cells, in Prostate, Cell Line, Tumor (PMID 33878321)
